Simazine
Danio rerio, Comparative Toxicogenomics Database, MeSH D012839

Simazine results in decreased expression of mRNA:
- pomca (PMID 20732339)
